Curated chemical-gene interactions, Comparative Toxicogenomics Database
Organism: Mus musculus

Interactions in context:
- the compound inhibits the reaction [Cadmium Chloride results in increased expression of BAX protein] (PMID 38401882)
- Nigericin inhibits the reaction [the compound inhibits the reaction [Cadmium Chloride results in increased expression of BAX protein]] (PMID 38401882)
- the compound inhibits the reaction [Cadmium Chloride results in decreased expression of BCL2 protein] (PMID 38401882)
- Nigericin inhibits the reaction [the compound inhibits the reaction [Cadmium Chloride results in decreased expression of BCL2 protein]] (PMID 38401882)
- the compound inhibits the reaction [Cadmium Chloride results in increased cleavage of CASP3 protein] (PMID 38401882)
- Nigericin inhibits the reaction [the compound inhibits the reaction [Cadmium Chloride results in increased cleavage of CASP3 protein]] (PMID 38401882)
- the compound inhibits the reaction [Cadmium Chloride results in decreased expression of CLDN1 protein] (PMID 38401882)
- the compound inhibits the reaction [Cadmium Chloride results in increased expression of IL1B protein] (PMID 38401882)
- the compound inhibits the reaction [Cadmium Chloride results in decreased expression of MUC1 protein] (PMID 38401882)
- the compound inhibits the reaction [Cadmium Chloride results in increased expression of NLRP3 protein] (PMID 38401882)
- Nigericin inhibits the reaction [the compound inhibits the reaction [Cadmium Chloride results in increased expression of NLRP3 protein]] (PMID 38401882)
- the compound inhibits the reaction [Cadmium Chloride results in decreased expression of OCLN protein] (PMID 38401882)
- the compound inhibits the reaction [Cadmium Chloride results in increased expression of PYCARD protein] (PMID 38401882)
- Nigericin inhibits the reaction [the compound inhibits the reaction [Cadmium Chloride results in increased expression of PYCARD protein]] (PMID 38401882)
- the compound inhibits the reaction [Cadmium Chloride results in decreased expression of TJP1 protein] (PMID 38401882)
- the compound inhibits the reaction [Cadmium Chloride results in increased expression of TNF protein] (PMID 38401882)

Effects on cell and tissue processes:
- the compound inhibits the reaction [Cadmium Chloride results in increased positive regulation of apoptotic process], in Colon (PMID 38401882)
- Nigericin inhibits the reaction [the compound inhibits the reaction [Cadmium Chloride results in increased positive regulation of apoptotic process]], in Colon (PMID 38401882)

Compound: neoisoliquiritin (MeSH C098467)
